Pachyonychia Congenita, Jadassohn Lewandowsky Type
Organism: Homo sapiens
Source: DisGeNet, disease

Members (4):
- KRT16, KRT17, KRT6A, KRT6B